A mathematical model

Compartments: default (size 1); Spleen (size 1); Lung (size 1); MLN (size 1)

Species
- cd8_in_spleen [Spleen]: protein; initial 36400
- cd8_in_lung [Lung]: protein; initial 1310
- cd8_in_mln [MLN]: protein; initial 3960
- s6 [default]: unknown; initial 0
- s7 [default]: unknown; initial 0
- s8 [default]: unknown; initial 0

Reactions
1. re1: cd8_in_mln [MLN] => cd8_in_spleen [Spleen]
   modifier: cd8_in_mln [MLN]
   rate = gamma_ms * cd8_in_mln
2. re4: cd8_in_lung [Lung] => s6 [default]
   modifier: cd8_in_lung [Lung]
   rate = delta_l * cd8_in_lung
3. re5: s7 [default] => cd8_in_mln [MLN]
   modifier: cd8_in_mln [MLN]
   rate = (rho_m * D_m - delta_m) * cd8_in_mln
4. re6: cd8_in_spleen [Spleen] => cd8_in_lung [Lung]
   modifier: cd8_in_spleen [Spleen]
   rate = gamma_sl * cd8_in_spleen
5. re7: cd8_in_mln [MLN] => cd8_in_lung [Lung]
   modifier: cd8_in_mln [MLN]
   rate = gamma_ml * cd8_in_mln
6. re8: s8 [default] => cd8_in_spleen [Spleen]
   modifier: cd8_in_spleen [Spleen]
   rate = (rho_s * D_m - delta_s) * cd8_in_spleen

Parameters
rho_m = 1.66e-05 substance; delta_m = 0 substance; gamma_ms = 0.157 substance; gamma_ml = 0 substance; rho_s = 4.48e-05 substance; delta_s = 0 substance; gamma_sl = 0.495 substance; delta_l = 3.96 substance; tau = 3.08 substance; D_m = 1 substance; D_s = 1 substance

This is Wu2011 - Influenza-specific CD8+ T cells (BioModels MODEL1504160000).